One subsystem of Scott2024 - Genome-scale metabolic model of Clostridium luticellarii (BioModels MODEL2411260001), a genome-scale metabolic model of Clostridium luticellarii: 3 reactions.
The model assigns no subsystems; reactions are grouped by the KEGG pathway of their KEGG reaction, so a group may be only a fragment of its pathway.

1. Acetyl-CoA C-acetyltransferase, EC 2.3.1.9
   2 Acetyl-CoA <-> Acetoacetyl-CoA + CoA  (cytosol)

2. 3-hydroxyacyl-CoA dehydrogenase (acetoacetyl-CoA), EC 1.1.1.35
   Acetoacetyl-CoA + H+ + NADH <-> (S)-3-Hydroxybutanoyl-CoA + NAD+  (cytosol)

3. 3-hydroxyacyl-CoA dehydratase (3-hydroxybutanoyl-CoA), EC 4.2.1.150, 4.2.1.17, 4.2.1.55
   (S)-3-Hydroxybutanoyl-CoA <-> Crotonoyl-CoA + H2O  (cytosol)

Subsystem: Tryptophan metabolism